pitpnc1a (ZFIN:ZDB-GENE-120104-7)
GO-CAM causal activity model. Organism: Danio rerio.

Annotated activities:
- pitpnc1a acts causally upstream of or within regulation of circadian sleep/wake cycle, wakefulness [PMID 30089250]
- pitpnc1a acts causally upstream of or within negative regulation of insulin-like growth factor receptor signaling pathway [PMID 30089250]